Possible Homo sapiens genes, matched automatically to the figure's text: SHISA2, SAMD12, BRWD1, NACC2, RGS8, QSER1, MARCKS, FAS, PLAU, TNPO1, TOX3, MRC1, CSRNP3, PPM1B, PLD1, ZNF257, TMEM218, PTEN, CTCF, ZKSCAN1, INTU, SNRPC, ATG12, NIN, GNRHR, MTSS1, GABBR2, ZNF17, F8, USP53, MAL2, PCMTD2, TEAD4, LETMD1, MEIS1, GHITM, PSMA2, ZMPSTE24, AGA, PRKCE, CLOCK, PALMD, LTA, STRN4, KRTAP2-3, ZRANB2, RAB21, DLG1, RAB32, ACRV1, KLF15, SAMD13, TACSTD2, TMEM170A, ACBD3, SEA, PRR14L, MANEA, ZEB2, MAP2, CAND1

Caption: miRNA-risk genes-pathways regulation network. The blue circle represents target genes belonging not to the DEGs of GSE9116; The green circle represents downregulated target genes existing in DEGs of GSE9116; The red circle represents upregulated target genes existing in DEGs of GSE9116; The green triangle represents downregulated risk genes; The red triangle represents upregulated risk genes; The red hexagonal represents upregulated DEmiRs; The green hexagonal represents downregulated DEmiRs. The green square represents risk signaling pathway; The red square represents non-risk signaling pathway.
Paper: Identifying miRNA-mRNA regulation network of major depressive disorder in ovarian cancer patients. Chengjiang Wu, et al. Oncol Lett. 2018 Oct;16(4):5375-5382. PMC6126176, F4
Pathway figure: miRNA-risk genes-pathways regulation network
